Organism: Anaerostipes caccae (strain DSM 14662 / CCUG 47493 / JCM 13470 / NCIMB 13811 / L1-92)

Member: Butyryl-CoA:acetate CoA-transferase, gene ANACAC_01149, UniProt B0MC58, EC 2.8.3.-
  butanoyl-CoA + acetate => butanoate + acetyl-CoA [RHEA:30071] PMID:16385128
  propanoyl-CoA + acetate => propanoate + acetyl-CoA [RHEA:23520] PMID:16385128
  Function: Coenzyme A-transferase that converts butyryl-CoA to butyrate. Can also use proprionyl-CoA as substrate in vitro.
  Evidence for the pathway: curator inference

Pathway: butanoate metabolism (lipid metabolism) in Anaerostipes caccae (strain DSM 14662 / CCUG 47493 / JCM 13470 / NCIMB 13811 / L1-92).
